Pathway figure: A-proliferation inducing ligand/B cell maturation antigen (APRIL/BCMA) pathway and its biological effect in the multiple myeloma bone marrow microenvironment
Paper: BCMA-Targeting Therapy: Driving a New Era of Immunotherapy in Multiple Myeloma. Shih-Feng Cho, et al. Cancers (Basel). 2020 Jun;12(6):1473. PMC7352710, F1
Candidate Homo sapiens genes, from OCR of the figure and alias matching: FOXP3, CCND1, BIRC3, MCL1, BCL2, CCL3, ICAM1, TG

Caption: The A-proliferation inducing ligand/B cell maturation antigen (APRIL/BCMA) pathway and its biological effect in the multiple myeloma bone marrow microenvironment. APRIL is mainly secreted from macrophages and osteoclasts in the bone marrow (BM) microenvironment. It binds to BCMA with significantly higher affinity than B-cell activation factor (BAFF) to critically regulate multiple myeloma (MM) cell growth, survival, and drug resistance. BCMA is expressed at significantly higher levels than transmembrane activator and calcium modulator and cyclophilin ligand interactor (TACI) in MM cells to constitutively transmit tumor-promoting signaling. In addition to upregulate key cell cycle progression (i.e., CCND1/2), anti-apoptotic proteins (i.e., Mcl1, Bcl-2, Bcl-xL, BIRC3), osteoclast-promoting factors (i.e., CCL3/4, SDF-1), and adhesion molecules (i.e., ICAM-1, CD44), APRIL/BCMA signaling cascade further induces major immunosuppressive factors (i.e., IL-10, PD-L1, TGF-β, VEGF) in MM cells. BCMA on the cell membrane of MM cells is shed by γ-secretase and soluble BCMA (sBCMA) is detected in serum samples of MM patients. Inhibitors blocking cleavage by γ-secretase can reduce the generation of sBCMA. MM cells further stimulate proliferation of regulatory T cells (Treg) via cell–cell contact and cytokine factor-dependent mechanisms. Despite no BCMA expression, regulatory T cells (Treg) utilizes TACI to deliver APRIL signaling pathway while conventional T cells (Tcon) rarely express TACI when compared with Treg. The interaction of APRIL with TACI induces the expression of proliferation and survival genes as well as central immunosuppressive markers (Foxp3, IL-10, PD-L1, TGF-β) in Treg but not Tcon. This signaling pathway enhances the inhibitory effects of Treg on conventional T cells (Tcon), thereby decreasing the proliferation and function of Tcon. Significantly, these signaling pathways contribute to the pathophysiology of MM cells and MM-induced immune suppression in the BM microenvironment.
